Type: chemical
Organism: Homo sapiens

Targets:
- [this chemical] down-regulates the activity of PSMB1 by chemical inhibition. PMID 17591945
- [this chemical] down-regulates the activity of PSMB10 by chemical inhibition. PMID 17591945
- [this chemical] down-regulates the activity of PSMB2 by chemical inhibition. PMID 17591945
- [this chemical] down-regulates the activity of PSMB5 by chemical inhibition. PMID 19348473
- [this chemical] down-regulates the activity of PSMB8 by chemical inhibition. PMID 19348473
- [this chemical] down-regulates the activity of PSMB9 by chemical inhibition. PMID 17591945

Regulator: carfilzomib
Identifier: CHEBI:65347